MNXR153636: Alpha-(1,3)-fucosyltransferase

Reaction: GDP + a neolactoside III(3)-alpha-Fuc-nLc4Cer = GDP-L-fucose + Lactoneotetraosylceramide
Not balanced or not checked.
Compounds:
- GDP (MNXM1103285; chebi:58189), C10H12N5O11P2, charge -3, SMILES NC1=NC2=C(N=CN2[C@@H]2O[C@H](COP(=O)([O-])OP(=O)([O-])[O-])[C@@H](O)[C@H]2O)C(=O)N1
- a neolactoside III(3)-alpha-Fuc-nLc4Cer (MNXM13369; chebi:90379), C36H60N2O27*2, charge 0, SMILES [*]C(=O)N[C@@H](CO[C@@H]1O[C@H](CO)[C@@H](O[C@@H]2O[C@H](CO)[C@H](O)[C@H](O[C@@H]3O[C@H](CO)[C@@H](O[C@@H]4O[C@H](CO)[C@H](O)[C@H](O)[C@H]4O)[C@H](O[C@@H]4O[C@@H](C)[C@@H](O)[C@@H](O)[C@@H]4O)[C@H]3NC(C)=O)[C@H]2O)[C@H](O)[C@H]1O)[C@@H]([*])O
- GDP-L-fucose (MNXM1364175; chebi:17009), C16H25N5O15P2, charge 0, SMILES C[C@@H]1OC(OP(=O)(O)OP(=O)(O)OC[C@H]2O[C@@H](N3C=NC4=C3N=C(N)NC4=O)[C@H](O)[C@@H]2O)[C@@H](O)[C@H](O)[C@@H]1O
- Lactoneotetraosylceramide (MNXM729632; biggM:gal14acglcgalgluside_cho)
EC numbers: 2.4.1.152 (4-galactosyl-N-acetylglucosaminide 3-alpha-L-fucosyltransferase)

The same reaction in each source database:
- BiGG FUT91g_cho (Alpha-(1,3)-fucosyltransferase): GDP C10H12N5O11P2 + H+ + Lacto-N-fucopentaosyl III ceramide = GDP-L-fucose + Lactoneotetraosylceramide
